1-methyladenosine ribohydrolase
KEGG reaction R03885

Equation
1-Methyladenosine + H2O <=> 1-Methyladenine + D-Ribose

Compounds
* H2O (C00001, H2O)
* D-Ribose (C00121, C5H10O5)
* 1-Methyladenine (C02216, C6H7N5)
* 1-Methyladenosine (C02494, C11H15N5O4)

Substrate-product pairs
* 1-Methyladenine / 1-Methyladenosine (RC00063)
* D-Ribose / 1-Methyladenosine (RC00318)

Enzymes
* 1-methyladenosine nucleosidase (EC 3.2.2.13)

Cross-references
* RHEA: 12868
